ROS induce cell death, mainly including apoptosis, necroptosis and ferroptosis
The double-edged roles of ROS in cancer prevention and therapy. Yawei Wang, et al. Theranostics. 2021;11(10):4839-4857. PMC7978298, F3

ROS induce cell death, mainly including apoptosis, necroptosis and ferroptosis. (Ⅰ) Exceeding ROS promote both the extrinsic and intrinsic apoptosis pathway: ROS activate extrinsic apoptosis pathway by accelerating the ubiquitin degradation of c-FLIP, then enhancing the binding between the adaptor protein and pro-caspase-8; ROS induce intrinsic apoptosis by facilitating the release of Cyt-c from mitochondria to cytoplasm to form apoptosome with casp-9 and APAF-1. (Ⅱ) ROS and necroptosis form a positive feedback loop: ROS stabilize RIP3 protein to lead to the formation of DISC Ⅱb (necrosome); in turn, RIP3 can facilitate the TCA cycle and aerobic respiration in mitochondria to induce ROS generation. (Ⅲ) Ferroptosis is a ROS-dependent form of RCD: the basic of ferroptosis is GSH anabolism disorder leads to the lethal accumulation of PUFAs peroxidation; p53 plays opposite roles on ROS and ferroptosis by inhibiting SLC7A11 expression or increasing NADPH production.

Candidate Homo sapiens genes, from OCR of the figure and alias matching: FAS, TNF, TRADD, FADD, SLC7A11, SLC3A2, TIGAR, PYGL, GLUL, GLUD1, CASP9
